MNXR202929: reaction in the MetaNetX namespace

Reaction: a long-chain (2E)-enoyl-CoA (MNXM147013) + H2O (WATER) = a long-chain (3R)-hydroxyacyl-CoA (MNXM1561341)
Not balanced or not checked.

The same reaction in each source database:
- Rhea 78931: a long-chain (3R)-hydroxyacyl-CoA = a long-chain (2E)-enoyl-CoA + H2O
